microRNA: hsa-miR-7-5p
Species: Mus musculus
Database: miRTarBase
Content: experimentally tested microRNA to target interactions; genes are those of the organism named

Repressed targets with strong evidence (1):
- Hells (helicase, lymphoid specific): Western blot, Other (site TGCCAAGTTTATCAGTCTTCC); PMID 18823940
